MNXR183478: reaction in the MetaNetX namespace

Reaction: S-adenosyl-L-homocysteine + 2-Methylthio-N6-L-threonylcarbamoyladenine in tRNA = S-adenosyl-L-methionine + 2-Thio-N6-L-threonylcarbamoyladenine in tRNA
Not balanced or not checked.

The same reaction in each source database:
- ModelSEED rxn40397: S-Adenosyl-L-methionine + 2-Thio-N6-L-threonylcarbamoyladenine in tRNA = S-Adenosyl-homocysteine + H+ + 2-Methylthio-N6-L-threonylcarbamoyladenine in tRNA
